Type: synthetic organic, approved drug

Targets:
- Kir3.4 [Kcnj5] (activator, agonist; mouse; PMID 15707407)
- S1P1 receptor [S1PR1] (agonist; pIC50 6.1; human; PMID 15615513)
- S1P5 receptor [S1PR5] (agonist, selective; pIC50 5.7; human; PMID 15615513)
- TRPM7 [Trpm7] (channel blocker, inhibition; pIC50 6.1; mouse; PMID 23145923)

Ligand: fingolimod